Ortholog: inner centromere protein PIC1
KEGG ortholog K29263
Symbol: PIC1
